# 1,2-O-Diacetylzephyranthine
KEGG compound C12171

[Properties]
  Formula: C20H23NO6
  Exact mass: 373.1525
  Mol weight: 373.40

[Cross-references]
  PubChem: 14318
  KNApSAcK: C00027650
  NIKKAJI: J2.781.255D
